conserved hypothetical protein (PA4322)

Organism: Pseudomonas aeruginosa PAO1
Location: Cytoplasmic
Specific function: ATP binding, ATPase activity

Gene Ontology:
Function: ATP binding; ATPase activity